Reaction: 1-dodecanoyl-sn-glycerol 3-phosphate + H2O = H(+) + dodecanoate + sn-glycerol 3-phosphate
Mass and charge balanced.
Compounds:
- 1-dodecanoyl-sn-glycerol 3-phosphate (MNXM1103432; chebi:72682), C15H29O7P, charge -2, SMILES CCCCCCCCCCCC(=O)OC[C@@H](O)COP(=O)([O-])[O-]
- H2O (WATER; mnx:WATER), H2O, charge 0, SMILES [H]O[H]
- H(+) (MNXM1; mnx:PROTON), H, charge 1, SMILES [H+]
- dodecanoate (MNXM402; chebi:18262), C12H23O2, charge -1, SMILES CCCCCCCCCCCC(=O)[O-]
- sn-glycerol 3-phosphate (MNXM66; chebi:57597), C3H7O6P, charge -2, SMILES O=P([O-])([O-])OC[C@H](O)CO

The same reaction in each source database:
- BiGG: Dodecanoate (n-C12:0) + Glycerol 3-phosphate + H+ = 1-dodecanoyl-sn-glycerol 3-phosphate + H2O H2O
- ModelSEED: H2O + 1-dodecanoyl-sn-glycerol 3-phosphate = H+ + Glycerol-3-phosphate + ddca

Names: Lysophospholipase L1 (2-acylglycerophosphotidate, n-C12:0) (periplasm); LPLIPAL1A120pp; Lysophospholipase L1 (2-acylglycerophosphotidate, n-C12:0); lysophospholipase
EC numbers: 3.1.1.5 (lysophospholipase)
Source identifiers: BiGG LPLIPAL1A120pp, ModelSEED rxn08796
MetaNetX MNXR101141
